alpha-D-Gal-(1->4)-alpha-D-GalNAc-(1->3)-alpha-D-GalNAc-diphospho-ditrans,octacis-undecaprenol (cpd46128) in ModelSEED biochemistry

formula C77H126N2O22P2, charge -2, mass 1493.79; SMILES CC(=O)N[C@H]1[C@@H](O[C@H]2[C@@H](O)[C@@H](CO)O[C@H](OP(=O)([O-])OP(=O)([O-])OC/C=C(/C)CC/C=C(/C)CC/C=C(/C)CC/C=C(/C)CC/C=C(/C)CC/C=C(/C)CC/C=C(/C)CC/C=C(/C)CC/C=C(\C)CC/C=C(\C)CCC=C(C)C)[C@@H]2NC(C)=O)O[C@H](CO)[C@H](O[C@H]2O[C@H](CO)[C@H](O)[C@H](O)[C@H]2O)[C@@H]1O; InChIKey SOBKYJIPTAAVSB-JCJYYCAASA-L

Synonyms: alpha-D-galactopyranosyl-(1->4)-N-acetyl-alpha-D-galactosaminyl-(1->3)-N-acetyl-alpha-D-galactosaminyl-diphospho-ditrans,octacis-undecaprenol

MetaCyc CPD-23938

Formed in:
- UDP-D-galactopyranose + alpha-D-GalNAc-(1->3)-alpha-D-GalNAc-diphospho-ditrans,octacis-undecaprenol <=> UDP + H+ + alpha-D-Gal-(1->4)-alpha-D-GalNAc-(1->3)-alpha-D-GalNAc-diphospho-ditrans,octacis-undecaprenol (rxn57114)
Consumed in:
- UDP-D-galactopyranose + alpha-D-Gal-(1->4)-alpha-D-GalNAc-(1->3)-alpha-D-GalNAc-diphospho-ditrans,octacis-undecaprenol <=> UDP + H+ + alpha-D-Gal-(1->6)-alpha-D-Gal-(1->4)-alpha-D-GalNAc-(1->3)-alpha-D-GalNAc-diphospho-ditrans,octacis-undecaprenol (rxn58944)